TRNA modification in Pseudomonas aeruginosa (strain UCBPP-PA14)

Class: tRNA modification

Member: tRNA-cytidine(32) 2-sulfurtransferase, gene ttcA (PA14_48870), UniProt Q02J28, EC 2.8.1.-
  cytidine(32) in tRNA + S-sulfanyl-L-cysteinyl-[cysteine desulfurase] + AH2 + ATP => 2-thiocytidine(32) in tRNA + L-cysteinyl-[cysteine desulfurase] + A + AMP + diphosphate + H(+) [RHEA:57048]
  Cofactors: Mg(2+), [4Fe-4S] cluster
  Location: Cytoplasm
  Function: Catalyzes the ATP-dependent 2-thiolation of cytidine in position 32 of tRNA, to form 2-thiocytidine (s(2)C32). The sulfur atoms are provided by the cysteine/cysteine desulfurase (IscS) system.
  Evidence for the pathway: by sequence model
